Kinetic measurements of one enzymatic reaction
Sus scrofa: dihydrolipoyl dehydrogenase (EC 1.8.1.4).
  forward direction; 30 °C; concentration(Tetranorlipoic acid) 0 to 0.01 M, Vmax 4.833e-05 ± 1.167e-06 mol s^-1 g^-1, concentration(unknown compound) 0.008 mg/ml, Km(Tetranorlipoic acid) 0.01 ± 0.0002 M

Reaction: NADH + H+ + Tetranorlipoic acid <-> NAD+ + 2,4-Dimercaptobutanoic acid (SABIO-RK)